5-hydroxyindomethacin
Mus musculus, Comparative Toxicogenomics Database, MeSH C034674

5-hydroxyindomethacin binds to protein:
- Ptgdr2 (PMID 15563582)

Interactions in context:
- [5-hydroxyindomethacin binds to PTGDR2 protein] which results in decreased abundance of Cyclic AMP (PMID 15563582)
- 5-hydroxyindomethacin inhibits the reaction [Prostaglandin D2 binds to PTGDR2 protein] (PMID 15563582)
